Transcription factor: ZNF304 (zinc finger protein 304)
Species: Homo sapiens
Database: CollecTRI
Content: signed transcription factor to target gene interactions collected from curated and text-mined resources

Repressed targets (2):
- CDKN2A (cyclin dependent kinase inhibitor 2A): SIGNOR; PMID 24623306
- CDKN2B (cyclin dependent kinase inhibitor 2B): SIGNOR; PMID 24623306
